A compound

[Properties]
  Formula: C15H32N4O5
  Exact mass: 348.2373
  Mol weight: 348.44

Name of this compound: 1-epi-Fortimicin B
KEGG compound C17978

[Cross-references]
  PubChem: 96024198
  ChEBI: 81429
